GUSBP15 (Homo sapiens): relations recorded in Comparative Toxicogenomics Database

GUSBP15 is affected by Selenium [PMID 19244175]; Vitamin E [PMID 19244175]; aflatoxin B1 [PMID 22100608]; azoxystrobin [PMID 33512557]; cadmium atom [PMID 24376830]; isoflavones [PMID 17374662]; picoxystrobin [PMID 33512557]; pyrimidifen [PMID 33512557]; rotenone [PMID 33512557]; sunitinib [PMID 31533062].